Pathway figure: The MVA biosynthetic pathway for IPP and DMAPP
Paper: Structure and synthesis of polyisoprenoids used in N-glycosylation across the three domains of life. Meredith B. Jones, et al. Biochim Biophys Acta. ;1790(6):485-494. PMC2755495, F2
Automatic matches of the figure's words to Homo sapiens gene names (unchecked): INPP5E

Caption: The MVA biosynthetic pathway for IPP and DMAPP. Acetyl-CoA is used to synthesize IPP and DMAPP with MVA as an intermediate. In the modified archaeal pathway, MVA-5-phosphate is first decarboxylated then phosphorylated to form IPP, the opposite of what occurs in the traditional MVA pathway. *Enzyme is theoretical and has yet to be discovered. For a review of the MVA pathway with chemical structures see [].
